Phenylacetates
organism not stated, Comparative Toxicogenomics Database, MeSH D010648

Phenylacetates results in decreased activity of protein:
- HPGD (PMID 21916491)
